Validated targets of C-MYC transcriptional repression
Signed pathway graph from NCI-PID. Organism: Homo sapiens.
Genes (65): ALDH9A1, BCL2, BRCA1, CCL5, CCND1, CDKN1A, CDKN1B, CDKN2B, CEBPA, CEBPD, CFLAR, CLU, COL1A2, CREB1, CSDE1, DDIT3, DKK1, DLEU1, DLEU2, DNMT3A, DNTT, EP300, ERBB2, FOXO3, FTH1, GADD45A, GFI1, GTF2H2C_2, HDAC1, HDAC3, HMGCS2, ID2, IRF8, ITGB4, LGALS1, MIR146A, MIR22, MIR23B, MIR26A1, MIR26A2, MIR26B, MIR34A, MIRLET7G, MXD4, MYC, NDRG1, NDRG2, PDGFRB, PTPA, RBL1, S100A7, SFRP1, SFXN3, SLC11A1, SMAD4, SP1, SPI1, TBP, TJP2, TMEFF2, TMEM126A, TSC2, WNT5A, ZBTB17, ZFP36L1

- MYC/Max represses transcription of (-) MYC; S100A7; CDKN1B; MIR22; MIRLET7G; TSC2; SFXN3; GTF2H2D; CSDE1; WNT5A; MIR34A; NDRG1; MIR146A; SFRP1; CEBPA; GADD45A; TMEM126A; ALDH9A1; DNTT; DLEU1; TMEFF2; MIR26B; CFLAR; PPP2R4; ERBB2; DKK1; DLEU2; MIR26A2; MIR23B; ZFP36L1; MIR26A1; FTH1
- ZBTB17 activates transcription of (+) MXD4; CDKN1A; HMGCS2; CCND1; CCL5; NDRG2; BCL2
- ZBTB17 promotes (+) cell cycle arrest (process)
- MIZ-1/IRF8 is a complex of IRF8, ZBTB17, MYC/Max
- MIZ-1/IRF8 activates transcription of (+) SLC11A1
- NF-Y activates transcription of (+) PDGFRB
- MYC/Max/NF-Y is a complex of NF-Y, MYC/Max
- MYC/Max/NF-Y represses transcription of (-) PDGFRB
- SP1 activates transcription of (+) HMGCS2; CEBPD
- TBP activates transcription of (+) CEBPD; S100A7
- cell proliferation represses transcription of (-) MXD4; CEBPD
- MYC/Max/MIZ-1 is a complex of IRF8, p300, ZBTB17, MYC/Max
- MYC/Max/MIZ-1 represses transcription of (-) HMGCS2; MXD4; CCL5; NDRG2; BCL2; CEBPD; ITGB4; beta1 Integrin; alpha6 Integrin; LGALS1; DDIT3; CLU; COL1A2
- MYC/Max/MIZ-1 suppresses (-) cell cycle arrest (process)
- MIZ-1/p300 is a complex of p300, ZBTB17, MYC/Max
- BRCA1 represses transcription of (-) S100A7
- CREB1 activates transcription of (+) CEBPD
- DNA methylation represses transcription of (-) CDKN1A
- FOXO3 activates transcription of (+) CDKN1B
- MYC/Max/MIZ-1/DNMT3A/GFI1 is a complex of GFI1, DNMT3A, MYC/Max/MIZ-1
- MYC/Max/MIZ-1/DNMT3A/GFI1 represses transcription of (-) CDKN1A
- HDAC1 represses transcription of (-) CCND1
- MYC/Max/HDAC3 is a complex of HDAC3, MYC/Max
- MYC/Max/HDAC3 represses transcription of (-) DDIT3; ID2
- RBL1 represses transcription of (-) MYC
- SMAD2-3/SMAD4/MYC/Max/MIZ-1 is a complex of MYC/Max/MIZ-1, SMAD2-3/SMAD4
- SMAD2-3/SMAD4/MYC/Max/MIZ-1 represses transcription of (-) CDKN2B
- SMAD2-3/SMAD4/SP1 activates transcription of (+) CDKN2B
- SPI1 activates transcription of (+) SLC11A1
- MYC/Max/MIZ-1/ZO2 is a complex of ZO2, MYC/Max/MIZ-1
- histone deacetylase activity represses transcription of (-) ID2